Subunit: AGO1
Organism: Homo sapiens

Complexes listed under this subunit:
1. TNRC6A, AGO1 [PDB; PDB:5w6v]